Ssbp3 (MGI:MGI:1919725)
GO-CAM causal activity model. Organism: Mus musculus.

Annotated activities:
- Ssbp3 acts causally upstream of or within hematopoietic progenitor cell differentiation [PMID 24029230]
- Ssbp3 acts causally upstream of or within positive regulation of transcription by RNA polymerase II [PMID 19323994]
- Ssbp3 has protein binding; input Lmo4 [PMID 19323994]
- Ssbp3 has protein binding; input Ldb1 [PMID 19323994]
- Ssbp3 has single-stranded DNA binding [PMID 10524251]
- Ssbp3 has transcription coactivator activity [PMID 19323994]